5-aminoimidazole ribonucleotide biosynthesis I

Organisms with evidence: Arabidopsis thaliana
Source: PlantCyc 17.0

Reactions in order:
1. 5-phospho-α-D-ribose 1-pyrophosphate + L-glutamine + H2O <=> 5-phospho-β-D-ribosylamine + pyrophosphate + L-glutamate (EC 2.4.2.14; PRPPAMIDOTRANS-RXN)
   enzyme: amidophosphoribosyltransferase [Arabidopsis thaliana], encoded by AT4G34740; located in plastid stroma; evidence: PMID 14977588, 7948903. Note: The gene encoding the PRPP amidotransferase (ATase) was identified and characterized in Arabiodpsis thaliana. This enzyme is encoded by a small gene family in Arabidopsis consisting of three genes. The knock-out mutant (atd2) for one of them (At4g34740, AtpurF2) showed a characteristic mutant phenotype (growth retardation, leaf chlorosis, white leaves but green cotyledons, lacking palisade mesophyll layer, disorganized thylakoid structure) that could be rescued by the wild-type gene.
2. 5-phospho-β-D-ribosylamine + ATP + glycine => H+ + ADP + phosphate + N1-(5-phospho-β-D-ribosyl)glycinamide (EC 6.3.4.13; GLYRIBONUCSYN-RXN)
   enzyme: glycinamide ribonucleotide synthetase [Arabidopsis thaliana], encoded by AT1G09830; evidence: PMID 7920700. Note: The cDNA encoding the glycinamide ribonucleotide synthetase (GAR synthetase) that catalyzes the conversion of phosphoribosyl amine to phosphoribosyl glycineamide has been isolated from Arabidopsis thaliana. The molecular function of the enzyme was confirmed by recombinant expression in E. coli and functional complementation of a GAR synthetase mutant E. coli strain.
3. an N10-formyltetrahydrofolate + N1-(5-phospho-β-D-ribosyl)glycinamide <=> a tetrahydrofolate + N2-formyl-N1-(5-phospho-β-D-ribosyl)glycinamide + H+ (EC 2.1.2.2; GART-RXN)
   enzyme: phosphoribosylglycinamide formyltransferase [Arabidopsis thaliana], encoded by AT1G31220; evidence: PMID 7920700. Note: The cDNA encoding the glycinamide ribonucleotide transformylase (GAR transformylase) that catalyzes the conversion of phosphoribosyl glycineamide to phosphoribosyl N-formylglycineamide has been isolated from Arabidopsis thaliana. The molecular function of the enzyme was confirmed by recombinant expression in E. coli and functional complementation of a GAR transformylase mutant E. coli strain. The GAR transformylase has been confirmed to be N10-formyltetrahydrofolate-dependent, which appears to be the plant specific enzyme in contrast to the additional enzyme that can employ formate being found exclusively in bacteria.
4. ATP + N2-formyl-N1-(5-phospho-β-D-ribosyl)glycinamide + L-glutamine + H2O => H+ + L-glutamate + ADP + phosphate + 2-(formamido)-N1-(5-phospho-β-D-ribosyl)acetamidine (EC 6.3.5.3; FGAMSYN-RXN)
   no enzyme is linked to this step in the database
5. ATP + 2-(formamido)-N1-(5-phospho-β-D-ribosyl)acetamidine => H+ + ADP + phosphate + 5-amino-1-(5-phospho-β-D-ribosyl)imidazole (EC 6.3.3.1; AIRS-RXN)
   enzyme: phosphoribosylformylglycinamidine cyclo-ligase [Arabidopsis thaliana], encoded by AT3G55010; evidence: PMID 8108507, 7920700, 3036807, 4084560. Note: The cDNA encoding phosphoribosylformylglycinamidine cyclo-ligase (syn. AIR synthetase) was identified and isolated from Arabidopsis thaliana. The functional confirmation of the enzymatic activity was done by functional suppression of E. coli auxotrophs using expressed Arabidopsis leaf cDNAs. The enzyme was characterized to possess a monofunctional activity which corresponds to characterized bacterial enzymes [PMID 3036807] and distinguished the protein from other eukaryotic organism with multiple enzymatic activities.

Genes (4): AT4G34740, AT1G09830, AT1G31220, AT3G55010

Identifier: PWY-6121
Pathway class: 5-Aminoimidazole Ribonucleotide Biosynthesis
Part of: superpathway of purine nucleotides de novo biosynthesis I
Linked pathways: 5-amino-1-(5-phospho-β-D-ribosyl)imidazole -> inosine-5'-phosphate biosynthesis II; glycine -> glycine biosynthesis I; 5-phospho-α-D-ribose 1-pyrophosphate -> PRPP biosynthesis
Expected taxonomic range: Bacteria; Eukaryota
References: PMID 8938402, 4322810, 11737647

Summary:
5-amino-1-(5-phospho-β-D-ribosyl)imidazole (AIR) is a key intermediate in the biosynthesis of purine nocleotides and thiamine. It is synthesized from 5-phospho-α-D-ribose 1-diphosphate (PRPP) in 5 steps, catalyzed by the enzymes amidophosphoribosyl transferase, phosphoribosylamine-glycine ligase, phosphoribosylglycinamide formyltransferase, phosphoribosylformylglycinamide synthetase and phosphoribosylformylglycinamide cyclo-ligase. The pathway is highly conserved among organisms, but its regulation and the organization of the genes encoding the enzymes vary. Regulation of the pathway has been well studied in microbes such as Escherichia coli, Bacillus subtilis and Saccharomyces cerevisiae, but little is known about its regulation in higher eukaryotes [PMID 8938402]. Some organisms, such as the mycoplasmas, do not biosynthesize purine and pyrimidine bases de novo and must rely on salvage pathways [PMID 11737647].
